pelargonidin diglucoside biosynthesis (acyl-glucose dependent)

Source: MetaCyc pathway diagram

Processes:
1. 1-O-vanilloyl-β-D-glucose + pelargonidin-3-O-β-D-glucoside => pelargonidin 3,7-di-O-β-D-glucoside + vanillate
   catalysed by: anthocyanidin 3-O-glucoside 7-O-glucosyltransferase (acyl-glucose dependent)
2. pelargonidin-3-O-β-D-glucoside + 1-O-vanilloyl-β-D-glucose => pelargonidin-3,5-di-O-β-D-glucoside + vanillate
   catalysed by: anthocyanidin 3-O-glucoside 5-O-glucosyltransferase (acyl-glucose dependent); anthocyanidin 3-O-glucoside 5-O-glucosyltransferase
3. 1-O-feruloyl-β-D-glucose + pelargonidin-3-O-β-D-glucoside => pelargonidin 3,7-di-O-β-D-glucoside + ferulate
   catalysed by: anthocyanidin 3-O-glucoside 7-O-glucosyltransferase (acyl-glucose dependent)

Identifier: PWY-7259
